# Rhodopinal glucoside
KEGG compound C16271

Properties
  Formula: C46H66O7
  Exact mass: 730.4809
  Mol weight: 731.01

Reactions
  Rhodopinal <=> Rhodopinal glucoside (R07843)

Pathways
  Carotenoid biosynthesis (map00906)

Classification
  Lipids > PR  Prenol lipids > PR01 Isoprenoids > PR0107 C40 isoprenoids (tetraterpenes)

Cross-references
  PubChem: 47205579
  ChEBI: 45365
  LIPIDMAPS: LMPR01070483
  NIKKAJI: J2.799.328A
